BRAF (Homo sapiens): relations recorded in NCI Pathway Interaction Database
These relations were computed from reaction records, so a cited paper may support only one of the underlying steps.

BRAF has its phosphorylation controlled by PRKCA [PMID 1386920, 8321321, 9560161, 10341237, 10707049, 11278445 and 3 more]; PRKCB [PMID 1386920, 8321321, 9560161, 10341237, 10707049, 11278445 and 3 more]; RIT1 [PMID 1386920, 9560161, 11278445, 12917261, 15632082, 16157584]; RIT2 [PMID 1386920, 9560161, 11278445, 12917261, 15632082, 16157584].
BRAF has its state changed by PRKCA [PMID 1386920, 8321321, 9560161, 10341237, 10707049, 11278445 and 3 more]; PRKCB [PMID 1386920, 8321321, 9560161, 10341237, 10707049, 11278445 and 3 more].